Organism: Arabidopsis thaliana
Source: PlantGSEA

Genes (36):
- ALDH2B4 (aldehyde dehydrogenase 2B4)
- YUC1 (Flavin-binding monooxygenase family protein)
- YUC4 (Flavin-binding monooxygenase family protein)
- ECHIA (enoyl-CoA hydratase/isomerase A)
- SOT16 (sulfotransferase 16)
- AT3G04600 (Nucleotidylyl transferase superfamily protein)
- AO1
- NIT1 (nitrilase 1)
- CAT1 (catalase 1)
- CAT3 (catalase 3)
- PEN2
- NIT3 (nitrilase 3)
- NIT2 (nitrilase 2)
- ACAT2 (acetoacetyl-CoA thiolase 2)
- BGLU28 (beta glucosidase 28)
- AT4G16800 (ATP-dependent caseinolytic (Clp) protease/crotonase family protein)
- AT5G65750 (2-oxoglutarate dehydrogenase, E1 component)
- SUR1 (Tyrosine transaminase family protein)
- YUC3 (YUCCA 3)
- YUC2 (Flavin-binding monooxygenase family protein)
- ALDH7B4 (aldehyde dehydrogenase 7B4)
- UGT74B1 (UDP-glucosyl transferase 74B1)
- CYP71A13 (cytochrome P450 family 71 polypeptide)
- CYP83B1 (cytochrome P450, family 83, subfamily B, polypeptide 1)
- AAS (Pyridoxal phosphate (PLP)-dependent transferases superfamily protein)
- CYP79B2 (cytochrome P450, family 79, subfamily B, polypeptide 2)
- YUC6 (Flavin-binding monooxygenase family protein)
- YUC5 (Flavin-binding monooxygenase family protein)
- OVA4 (Nucleotidylyl transferase superfamily protein)
- ALDH3I1 (aldehyde dehydrogenase 3I1)
- BGLU29 (beta glucosidase 29)
- AT3G55410 (2-oxoglutarate dehydrogenase, E1 component)
- ALDH2B7 (aldehyde dehydrogenase 2B7)
- CAT2 (cationic amino acid transporter 2)
- PDC2 (pyruvate decarboxylase-2)
- CYP79B3 (cytochrome P450, family 79, subfamily B, polypeptide 3)

Tryptophan metabolism

Gene set: KEGG_TRYPTOPHAN_METABOLISM
NA
Authors: Liming Lai and Xijin Ge
Collection: KEGG
